Possible Homo sapiens genes, matched automatically to the figure's text: PGF, PGD, LTB

Caption: Schematic representation of the amniotic fluid eicosanoid profile. All eicosanoids significantly increased at term; their biosynthetic pathways from arachidonic acid (included in the heat map; see ) are shown. Eicosanoids that showed significant differences between TLB and TNL groups are highlighted in bold. Intermediates of the biosynthetic pathways that were not detected (or were not detectable due to their inherent instability) are shown in square brackets. Where known, the primary enzymes of arachidonic acid metabolism are given in italics. Dashed arrows represent the metabolic step involving ≥1 enzyme.
Paper: Eicosanomic profiling reveals dominance of the epoxygenase pathway in human amniotic fluid at term in spontaneous labor. Krishna Rao Maddipati, et al. FASEB J. 2014 Nov;28(11):4835-4846. PMC4200329, F4
Pathway figure: Schematic representation of the amniotic fluid eicosanoid profile
